The d-Amino Acid Peptidase (dAAP) Family (TC 8.A.212)

Transporter Classification Database family. Class 8: Accessory Factors Involved in Transport; subclass 8.A: Auxiliary transport proteins.

The d-Amino Acid Peptidase (dAAP) Family Bacteria assemble a non-toxic precursor on an N-acyl-d-asparagine prodrug motif in the cytoplasm, then export it to the periplasm where a dedicated d-amino peptidase hydrolyzes the prodrug motif. These prodrug-activating peptidases contain N-terminal periplasmic S12 hydrolase domains and C-terminal transmembrane domains (TMDs) of varying lengths: type I peptidases contain three transmembrane helices, and type II peptidases have an additional C-terminal ABC half-transporter. Studies have addressed the role of the TMSs in function, substrate specificity, and the biological assembly of ClbP (see TC# 1.C.74), the type I peptidase that activates colibactin. Velilla et al. 2023 used modeling and sequence analyses to extend these observations to other prodrug-activating peptidases and ClbP-like proteins which are not part of prodrug resistance gene clusters. These ClbP-like proteins may play roles in the biosynthesis or degradation of other natural products, including antibiotics, may adopt different TM folds, and have different substrate specificities compared to prodrug-activating homologs. ClbP may also interact with transporters in the cell, and this association may be important for the export of other natural products.